Pathway: glycogen biosynthesis
Organism: Streptococcus pneumoniae (strain Hungary19A-6)

Class: Glycan biosynthesis

Member: Glycogen synthase, gene glgA (SPH_1217), UniProt B1IBR0, EC 2.4.1.21
  [(1->4)-alpha-D-glucosyl](n) + ADP-alpha-D-glucose = [(1->4)-alpha-D-glucosyl](n+1) + ADP + H(+) [RHEA:18189]
  Function: Synthesizes alpha-1,4-glucan chains using ADP-glucose.
  Evidence for the pathway: by sequence model
Member: Glucose-1-phosphate adenylyltransferase, gene glgC (SPH_1215), UniProt B1IBQ8, EC 2.7.7.27
  alpha-D-glucose 1-phosphate + ATP + H(+) = ADP-alpha-D-glucose + diphosphate [RHEA:12120]
  Evidence for the pathway: by sequence model
